# raucaffricine beta-glucosidase
EC 3.2.1.125
Class: Hydrolases > Glycosylases > Glycosidases, i.e. enzymes that hydrolyse O- and S-glycosyl compounds
Systematic name: raucaffricine beta-D-glucohydrolase
Also called: raucaffricine beta-D-glucosidase; raucaffricine glucosidase

Reaction:
- raucaffricine + H2O = D-glucose + vomilenine

Reactions in KEGG:
- Raucaffricine + H2O <=> Vomilenine + D-Glucose (R03703)

Substrates:
- raucaffricine; H2O

Products:
- D-glucose; vomilenine

Pathways:
- Indole alkaloid biosynthesis (map00901)
- Biosynthesis of secondary metabolites (map01110)

Comment:
- Highly specific; some other ajmalan glucoside alkaloids are hydrolysed, but more slowly.

Orthologs:
- raucaffricine beta-D-glucosidase / vomilenine glucosyltransferase (RG, K12695)

History:
- EC 3.2.1.125 created 1989

References:
- Schubel H et al. Partial-purification and characterization of raucaffricine beta-D-glucosidase from plant cell-suspension cultures of Rauwolfia serpentina benth. Helv Chim Acta 69:538-547 (1986)
